References for The HelioRhodopsin (HelioR) Family (TC 3.E.3)

Pushkarev, A., K. Inoue, S. Larom, J. Flores-Uribe, M. Singh, M. Konno, S. Tomida, S. Ito, R. Nakamura, S.P. Tsunoda, A. Philosof, I. Sharon, N. Yutin, E.V. Koonin, H. Kandori, and O. Béjà. (2018). A distinct abundant group of microbial rhodopsins discovered using functional metagenomics. Nature. [Epub: Ahead of Print]
Shihoya, W., K. Inoue, M. Singh, M. Konno, S. Hososhima, K. Yamashita, K. Ikeda, A. Higuchi, T. Izume, S. Okazaki, M. Hashimoto, R. Mizutori, S. Tomida, Y. Yamauchi, R. Abe-Yoshizumi, K. Katayama, S.P. Tsunoda, M. Shibata, Y. Furutani, A. Pushkarev, O. Béjà, T. Uchihashi, H. Kandori, and O. Nureki. (2019). Crystal structure of heliorhodopsin. Nature 574: 132-136.
Tomida, S., S. Kitagawa, H. Kandori, and Y. Furutani. (2021). Inverse Hydrogen-Bonding Change Between the Protonated Retinal Schiff Base and Water Molecules upon Photoisomerization in Heliorhodopsin 48C12. J Phys Chem B 125: 8331-8341.
Yee, D.C., M.A. Shlykov, A. Västermark, V.S. Reddy, S. Arora, E.I. Sun, and M.H. Saier, Jr. (2013). The transporter-opsin-G protein-coupled receptor (TOG) superfamily. FEBS J. 280: 5780-5800.